Overall signaling pathways between podocytes and glomerular endothelial cells (GECs)
Crosstalk mechanisms between glomerular endothelial cells and podocytes in renal diseases and kidney transplantation. Min Li, et al. Kidney Res Clin Pract. 2024 Jan;43(1). PMC10846991, F4

Through binding to vascular endothelial growth factor (VEGF) receptor (VEGFR)-1/2 expressed on GECs, VEGF-A synthesized by podocytes can induce endothelial nitric oxide synthase (eNOS) activation in GECs and subsequently increase nitric oxide (NO) production. The increase of NO may negatively regulate the amount of VEGF-A produced by podocytes. VEGF-A can inhibit endothelin-1 (ET-1) production by GECs through the activation of eNOS. High levels of ET-1 inhibit NO production. ET-1 released from GECs can activate ET receptor (ETR) A and B on podocytes. Angiopoietin 1/2 (ANGPT1/2) produced by podocytes can bind with the Tie2 expressed on GECs. CXCL12 secreted by podocytes can activate CXCR4/7 on GECs. On podocytes, interkeukin-6 (IL-6) can bind with the membrane-bound IL-6 receptor (mIL-6R) and activate the classical signaling pathway. Moreover, IL-6 also can form a complex with soluble form of the IL-6 receptor (sIL-6R) and activate the trans-signaling pathway. On GECs, since mIL-6R is absent, only IL-6 trans-signaling can be activated. Extracellular vesicles (EVs) released by both podocytes and GECs act as bidirectional crosstalk mediators.GBM, glomerular basement membrane

Candidate Homo sapiens genes, from OCR of the figure and alias matching: CXCR4, VEGFA, ANGPT2, ANGPT1, CXCL12
